Relations of Homo sapiens N-acetyl-L-aspartate(2-) in Recon X, through Pathway Commons
The pairs below are inferred automatically from reactions and complexes. Any citations are for those, not for the pair itself.

N-acetyl-L-aspartate(2-) is produced from L-aspartate(1-) [PMID 11279290]; acetyl-CoA(4-) [PMID 11279290].
N-acetyl-L-aspartate(2-) is used to produce L-aspartate(1-) [PMID 8252036]; acetate [PMID 8252036].